A human disease entry

## Genes
* (NEDFET1) GTPBP1 (GTP binding protein 1)
* (NEDFET2/JABELS) GTPBP2 (GTP binding protein 2)

Name of this disease: Neurodevelopmental disorder with characteristic facial and ectodermal features and tetraparesis
KEGG disease H02510
Category: Nervous system disease

Neurodevelopmental disorder with characteristic facial and ectodermal features and tetraparesis (NEDFET) is caused by mutations in GTPBP1 and GTPBP2. They encode GTP-binding proteins 1 and 2, which are involved in ribosomal homeostasis and mRNA translation. NEDFET2, caused by GTPBP2 mutation, is also known as Jaberi-Elahi syndrome (JABELS). NEDFET2/JABELS is characterized by dystonia, ataxia, cognitive dysfunction, motor neuropathy, and retinal abnormalities.

## Subgroups
* Jaberi-Elahi syndrome (JABELS)

## Classification
* Human diseases in ICD-11 classification > 20 Developmental anomalies > LD90  Conditions with disorders of intellectual development as a relevant clinical feature

## Cross-references
* ICD-11: LD90.Y
* OMIM: 620888 617988

## References
* Salpietro V et al. Bi-allelic genetic variants in the translational GTPases GTPBP1 and GTPBP2 cause a distinct identical neurodevelopmental syndrome. Am J Hum Genet 111:200-210 (2024) PMID:38118446 [NEDFET1, NEDFET2]
* Bertoli-Avella AM et al. Biallelic inactivating variants in the GTPBP2 gene cause a neurodevelopmental disorder with severe intellectual disability. Eur J Hum Genet 26:592-598 (2018) PMID:29449720 [NEDFET2]
* Jaberi E et al. Identification of mutation in GTPBP2 in patients of a family with neurodegeneration accompanied by iron deposition in the brain. Neurobiol Aging 38:216.e11-216.e18 (2016) PMID:26675814 [NEDFET2]
